Organism: Homo sapiens
Source: DisGeNet, disease

Members (9):
CYP2A6, EDNRA, EGFR, MECOM, MMP2, NFKBIA, RASSF2, TNFRSF19, WIF1

Category: Cancer of Nasopharynx